One subsystem of iCstrKCNa01FB23 (BioModels MODEL2304270005), a genome-scale metabolic model of Corynebacterium striatum: 1 reaction and 2 genes.

- Acetyl-CoA + L-Serine ⇌ O-Acetyl-L-serine + CoA in the cytosol. Serine O-acetyltransferase (EC 2.3.1.30), encoded by WP_086890779 or WP_086891425.

Genes: WP_086890779, WP_086891425

Subsystem: Biosynthesis of various antibiotics